Organism: Francisella tularensis subsp. tularensis (strain SCHU S4 / Schu 4)

Sub-pathway: CoA from (R)-pantothenate
Step 1 of 5: Type III pantothenate kinase 1, gene coaX1 (FTT_0112), UniProt Q5NIG0, EC 2.7.1.33
  (R)-pantothenate + ATP = (R)-4'-phosphopantothenate + ADP + H(+) [RHEA:16373]
  Cofactors: NH4(+), K(+)
  Location: Cytoplasm
  Function: Catalyzes the phosphorylation of pantothenate (Pan), the first step in CoA biosynthesis.
  Evidence for the pathway: by sequence model
Step 1 of 5: Type III pantothenate kinase 2, gene coaX2 (FTT_1392), UniProt Q5NF55, EC 2.7.1.33
  (R)-pantothenate + ATP = (R)-4'-phosphopantothenate + ADP + H(+) [RHEA:16373]
  Cofactors: NH4(+), K(+)
  Location: Cytoplasm
  Function: Catalyzes the phosphorylation of pantothenate (Pan), the first step in CoA biosynthesis.
  Evidence for the pathway: by sequence model
Step 4 of 5: Phosphopantetheine adenylyltransferase, gene coaD (FTT_0581), UniProt Q5NH87, EC 2.7.7.3
  (R)-4'-phosphopantetheine + ATP + H(+) = 3'-dephospho-CoA + diphosphate [RHEA:19801]
  Cofactors: Mg(2+)
  Location: Cytoplasm
  Function: Reversibly transfers an adenylyl group from ATP to 4'-phosphopantetheine, yielding dephospho-CoA (dPCoA) and pyrophosphate.
  Evidence for the pathway: by sequence model
Step 5 of 5: Dephospho-CoA kinase, gene coaE (FTT_1487), UniProt Q5NEX0, EC 2.7.1.24
  3'-dephospho-CoA + ATP = ADP + CoA + H(+) [RHEA:18245]
  Location: Cytoplasm
  Function: Catalyzes the phosphorylation of the 3'-hydroxyl group of dephosphocoenzyme A to form coenzyme A.
  Evidence for the pathway: by sequence model

Pathway: coenzyme A biosynthesis (cofactor biosynthesis) in Francisella tularensis subsp. tularensis (strain SCHU S4 / Schu 4).
